OptFlux repository model iBT721: Nucleotide Salvage Pathways
Organism: Lactiplantibacillus plantarum WCFS1
24 reactions and 7 genes.

1. deoxyuridine kinase ATPDeoxyuridine (DURIK1), EC 2.7.1.145, 2.7.1.21
   ATP + Deoxyuridine → ADP + dUMP + H  (cytosol)
   Genes: lp_2379

2. purine nucleoside phosphatase deoxyuridine (DURIPP), EC 2.4.2.1
   Deoxyuridine + Phosphate ⇌ 2 Deoxy D ribose 1 phosphate + Uracil  (cytosol)
   Genes: lp_0125

3. purine nucleoside phosphorylase Deoxyadenosine (PUNP2), EC 2.4.2.1
   Deoxyadenosine + Phosphate ⇌ 2 Deoxy D ribose 1 phosphate + Adenine  (cytosol)
   Genes: lp_0125

4. purine nucleoside phosphorylase Deoxyguanosine (PUNP4), EC 2.4.2.1
   Deoxyguanosine + Phosphate ⇌ 2 Deoxy D ribose 1 phosphate + Guanine  (cytosol)
   Genes: lp_0125

5. purine nucleoside phosphorylase Deoxyinosine (PUNP6), EC 2.4.2.1
   Deoxyinosine + Phosphate ⇌ 2 Deoxy D ribose 1 phosphate + Hypoxanthine  (cytosol)
   Genes: lp_0125

6. purine nucleoside phosphorylase Inosine (PUNP5), EC 2.4.2.1
   Inosine + Phosphate ⇌ Hypoxanthine + alpha D Ribose 1 phosphate  (cytosol)
   Genes: lp_0125

7. purine nucleoside phosphorylase Adenosine (PUNP1), EC 2.4.2.1
   Adenosine + Phosphate ⇌ Adenine + alpha D Ribose 1 phosphate  (cytosol)
   Genes: lp_0125

8. purine nucleoside phosphorylase Guanosine (PUNP3), EC 2.4.2.1
   Guanosine + Phosphate ⇌ Guanine + alpha D Ribose 1 phosphate  (cytosol)
   Genes: lp_0125

9. purine nucleoside phosphorylase Xanthosine (PUNP7), EC 2.4.2.1
   Phosphate + Xanthosine ⇌ alpha D Ribose 1 phosphate + Xanthine  (cytosol)
   Genes: lp_0125

10. nucleoside diphosphate kinase ATPGDP (NDPK1), EC 2.7.4.6
   ATP + GDP ⇌ ADP + GTP  (cytosol)
   Genes: lp_0242

11. nucleoside diphosphate kinase ATPUDP (NDPK2), EC 2.7.4.6
   ATP + UDP ⇌ ADP + UTP  (cytosol)
   Genes: lp_0242

12. ribonucleoside triphosphate reductase UTP (RNTR4), EC 1.17.4.2
   Reduced thioredoxin + UTP → dUTP + H2O + Oxidized thioredoxin  (cytosol)
   Genes: lp_2673 or lp_2932

13. nucleoside diphosphate kinase ATPdUDP (NDPK6), EC 2.7.4.6
   ATP + dUDP ⇌ ADP + dUTP  (cytosol)
   Genes: lp_0242

14. nucleoside diphosphate kinase ATPCDP (NDPK3), EC 2.7.4.6
   ATP + CDP ⇌ ADP + CTP  (cytosol)
   Genes: lp_0242

15. ribonucleoside triphosphate reductase CTP (RNTR3), EC 1.17.4.2
   CTP + Reduced thioredoxin → dCTP + H2O + Oxidized thioredoxin  (cytosol)
   Genes: lp_2673 or lp_2932

16. nucleoside diphosphate kinase ATPdCDP (NDPK7), EC 2.7.4.6
   ATP + dCDP ⇌ ADP + dCTP  (cytosol)
   Genes: lp_0242

17. nucleoside diphosphate kinase ATPdTDP (NDPK4), EC 2.7.4.6
   ATP + dTDP ⇌ ADP + dTTP  (cytosol)
   Genes: lp_0242

18. nucleoside diphosphate kinase ATPdGDP (NDPK5), EC 2.7.4.6
   ATP + dGDP ⇌ ADP + dGTP  (cytosol)
   Genes: lp_0242

19. nucleoside diphosphate kinase ATPdADP (NDPK8), EC 2.7.4.6
   ATP + dADP ⇌ ADP + dATP  (cytosol)
   Genes: lp_0242

20. nucleoside diphophate kinase ATPIDP (NDPK9), EC 2.7.4.6
   ATP + IDP ⇌ ADP + ITP  (cytosol)
   Genes: lp_0242

21. ribonucleoside diphosphate reductase CDP (RNDR3), EC 1.17.4.1
   CDP + Reduced thioredoxin → dCDP + H2O + Oxidized thioredoxin  (cytosol)
   Genes: lp_0692 and lp_0693

22. ribonucleoside triphosphate reductase ATP (RNTR1), EC 1.17.4.2
   ATP + Reduced thioredoxin → dATP + H2O + Oxidized thioredoxin  (cytosol)
   Genes: lp_2673 or lp_2932

23. ribonucleoside triphosphate reductase GTP (RNTR2), EC 1.17.4.2
   GTP + Reduced thioredoxin → dGTP + H2O + Oxidized thioredoxin  (cytosol)
   Genes: lp_2673 or lp_2932

24. thymidine kinase ATPthymidine (TMDK1), EC 2.7.1.21
   ATP + Thymidine → ADP + dTMP + H  (cytosol)
   Genes: lp_2379